Hypothesized schematic representation of the intracellular signaling cascade that mediates the mER-induced attenuation of ORL1 receptor- mediated spinal antinociception via rapid non-genomic mechanisms
Activation of membrane estrogen receptors attenuates opioid receptor-like1 receptor-mediated antinociception via an ERK-dependent non-genomic mechanism. Keri M. Small, et al. Neuroscience. ;255:177-190. PMC3900883, F9

Hypothesized schematic representation of the intracellular signaling cascade that mediates the mER-induced attenuation of ORL1 receptor- mediated spinal antinociception via rapid non-genomic mechanisms. Activated ORL1 receptor in the spinal cord couples to inhibitory G-proteins which decrease calcium channel conductance and facilitate receptor-operated potassium channel conductance to hyperpolarize neurons and produce analgesia. Estrogen-induced activation of mERs (GPR30, Gq-coupled mER, ERα, but not ERβ) non-genomically abolishes ORL1-mediated antinociception via (yet to be elucidated) intermediary signaling molecules that subsequently activate MAPK/ERK kinase (MEK) which phosphorylates (activates) ERK 2. ERK 2 can antagonize hyperpolarizing currents via one of the hypothesized mechanisms: (1) phosphorylate G-protein coupled inwardly rectifying potassium (GIRK) channels to decrease channel activity, (2) phosphorylate voltage-gated potassium channels to decrease their conductance and/or (3) phosphorylate the ORL1 receptor to decrease its coupling to inhibitory G-proteins resulting in decreased coupling of ORL1 to GIRK channels. We initially hypothesized mER activation-induced increase in PKA or PKC activation could potentially regulate hyperpolarizing currents via ERα and GPR30 activation coupling to Gαs proteins that activate adenyl cyclase (AC) which produces cAMP, the regulatory molecule for protein kinase A (PKA) activation; and Gq-mER coupling to Gαq proteins, which activate the phospholipase C (PLC) pathway to increase intracellular calcium and activate protein kinase C (PKC). However, our data suggests that mER activation abolishes ORL1-mediated spinal antinociception via a PKA and PKC-independent mechanism. Taken together, activation of mER can decrease or abolish the ORL1-mediated hyperpolarization of dorsal horn neurons leading to reduction or abolition of ORL1-mediated analgesia. [red arrow-inhibition; black arrow -activation; dashed arrow - intermediate signaling molecules unknown] (PIP2 -phosphatidylinositol 4, 5-bisphosphate, DAG- diacylglycerol, IP3 -inositol 1,4,5-trisphosphate, Ca++ -calcium)
